ZNF208 (Homo sapiens): relations recorded in Comparative Toxicogenomics Database

ZNF208 is affected by 2,3,7,8-tetrachlorodibenzodioxine [PMID 21296121]; benzo[a]pyrene [PMID 27901495]; copper(II) sulfate [PMID 19549813].